HBA1: innate immunity interactions
Curated in InnateDB. Organism: Homo sapiens.

- ASH1L interacts with HBA1 (physical association; HBA1 dna). chromatin immunoprecipitation assay, erythroid progenitor cell, peripheral blood, PMID 27434206
- Complex of 103 interactors (physical association). anti bait coimmunoprecipitation, peripheral blood, PMID 22278372
- HBA1 interacts with NFYB (physical association; HBA1 dna). electrophoretic mobility supershift assay, lymphocyte, chronic myeloid leukemia cell line, PMID 9642249
- HBA1 interacts with PTPN6 (physical association). two hybrid, PMID 11171044
- RELA interacts with HBA1 (physical association; HBA1 dna). chromatin immunoprecipitation assay, epithelial cell, vaginal epithelium, PMID 28178273